Organism: Francisella tularensis subsp. holarctica (strain FTNF002-00 / FTA)

Sub-pathway: CMP-3-deoxy-D-manno-octulosonate from 3-deoxy-D-manno-octulosonate and CTP
Step 1 of 1: 3-deoxy-manno-octulosonate cytidylyltransferase, gene kdsB (FTA_1486), UniProt A7NDA8, EC 2.7.7.38
  3-deoxy-alpha-D-manno-oct-2-ulosonate + CTP = CMP-3-deoxy-beta-D-manno-octulosonate + diphosphate [RHEA:23448]
  Location: Cytoplasm
  Evidence for the pathway: by sequence model

Pathway: CMP-3-deoxy-D-manno-octulosonate biosynthesis (nucleotide-sugar biosynthesis) in Francisella tularensis subsp. holarctica (strain FTNF002-00 / FTA).
